Curated chemical-gene interactions, Comparative Toxicogenomics Database
Organism: Rattus norvegicus

The compound affects the secretion of protein:
- Il1b, Nos2, Tnf (PMID 29932348)

The compound affects the expression of protein:
- P2rx3, P2rx7 (PMID 29932348)

Interactions in context:
- the compound inhibits the reaction [IL1B protein results in decreased expression of ACAN mRNA] (PMID 36512848)
- the compound inhibits the reaction [IL1B protein results in decreased expression of ACAN protein] (PMID 36512848)
- the compound inhibits the reaction [IL1B protein results in increased expression of ADAMTS5 mRNA] (PMID 36512848)
- the compound inhibits the reaction [IL1B protein results in increased expression of ADAMTS5 protein] (PMID 36512848)
- the compound inhibits the reaction [IL1B protein results in decreased expression of COL2A1 mRNA] (PMID 36512848)
- the compound inhibits the reaction [IL1B protein results in decreased expression of COL2A1 protein] (PMID 36512848)
- the compound inhibits the reaction [IL1B protein results in increased expression of MMP13 mRNA] (PMID 36512848)
- the compound inhibits the reaction [IL1B protein results in increased expression of MMP13 protein] (PMID 36512848)
- the compound inhibits the reaction [IL1B protein results in increased expression of MMP3 mRNA] (PMID 36512848)
- the compound inhibits the reaction [IL1B protein results in increased expression of MMP3 protein] (PMID 36512848)
- the compound inhibits the reaction [IL1B protein results in increased expression of NOS2 mRNA] (PMID 36512848)
- the compound inhibits the reaction [IL1B protein results in increased expression of PTGS2 mRNA] (PMID 36512848)
- the compound inhibits the reaction [IL1B protein results in increased phosphorylation of and affects the localization of RELA protein] (PMID 36512848)
- the compound inhibits the reaction [IL1B protein results in increased phosphorylation of NFKBIA protein] (PMID 36512848)
- the compound inhibits the reaction [IL6 protein results in increased expression of NOS2 mRNA] (PMID 36512848)
- [Ozone co-treated with the compound] affects the expression of P2RX3 mRNA (PMID 29620177)
- [Ozone co-treated with the compound] affects the expression of P2RX3 protein (PMID 29620177)
- [Ozone co-treated with the compound] affects the expression of P2RX7 mRNA (PMID 29620177)
- [Ozone co-treated with the compound] affects the expression of P2RX7 protein (PMID 29620177)

Effects on cell and tissue processes:
- the compound inhibits the reaction [IL1B protein results in increased extracellular matrix disassembly], in Chondrocytes, Cells, Cultured, Extracellular Matrix (PMID 36512848)
- the compound inhibits the reaction [[IL1B protein results in increased positive regulation of reactive oxygen species biosynthetic process] which results in increased abundance of Reactive Oxygen Species], in Chondrocytes, Cells, Cultured (PMID 36512848)
- the compound inhibits the reaction [IL1B protein results in increased production of molecular mediator involved in inflammatory response], in Chondrocytes, Cells, Cultured (PMID 36512848)

Compound: gardenoside (MeSH C056587)
